Increase, Reactive oxygen species leads to Increase, Oxidative DNA damage
Key event relationship 3490, AOP-Wiki
Upstream event: Increase, Reactive oxygen species
Downstream event: Increase, Oxidative DNA damage

Part of:
- Deposition of energy leading to population decline via DNA oxidation and follicular atresia (AOP 299)
- Deposition of energy leading to population decline via DNA oxidation and oocyte apoptosis (AOP 311)
- Excessive reactive oxygen species production leading to mortality (4) (AOP 330)